BARD1
Type: protein
Organism: Homo sapiens
Identifier: Q99728
Protein name: BRCA1-associated RING domain protein 1

Targets:
1. BARD1 up-regulates BRCA1 by binding. PMID 20029420
2. BARD1 is a component of BRCA1-BARD1 complex (complex). PMID 25400280
3. BARD1 down-regulates the quantity of ESR1 by ubiquitination. PMID 25740706